# UBAC1
Organism: Homo sapiens
Identifier: Q9BSL1
Protein name: Ubiquitin-associated domain-containing protein 1

Regulation collected from pathway and interaction resources:
1. FOXP3 (Forkhead box protein P3) regulates transcription of UBAC1 [HTRIdb; PMID 20554955]
2. Binding partners, no direction known: CPSF6 [HPRD, SPIKE; PMID 16189514, 16713569]; DAZAP2 [HPRD, HuRI, IntAct, SPIKE; PMID 16189514, 25416956, 32296183, 16713569]; EIF4EBP1 [InnateDB, SPIKE; PMID 17353931, 17145710]; HTT [IntAct, Lit-BM-17; PMID 17500595, 23275563, 32814053]; RNF123 [HINT, HPRD, IntAct, SPIKE; PMID 15531880, 17353931, 33961781]; TRIM2 [HuRI, IntAct; PMID 21516116, 25416956, 32296183]; UBB [HINT, HuRI, IntAct; PMID 33961781, 32296183]; UBC [HINT, IntAct; PMID 28190767, 32296183]

Intercellular roles and location: intracellular